fab1, CG6355 gene product from transcript CG6355-RA (Drosophila melanogaster)

Lipid-related gene in the LIPID MAPS Proteome Database (LMP009149). Gene ID 37033. UniProt O96838.

Synonyms: CG6355; Dmel\CG6355; EG:52C10.5; fab-1; Fab1; l(2)SJB; PIKfyve; PtdIns3P
Map Location: 54E9-54E9
GO function: ATP binding (IEA); metal ion binding (IEA); phosphatidylinositol phosphate kinase activity (IEA)
GO process: cellular protein metabolic process (IEA); intracellular signal transduction (IEA)
Domains: Chaperonin Cpn60/TCP-1; DEP domain; FYVE zinc finger; GroEL-like apical domain; Phosphatidylinositol-4-phosphate 5-kinase, C-terminal; Phosphatidylinositol-4-phosphate 5-kinase, N-terminal domain; Phosphatidylinositol-4-phosphate 5-kinase, core; Phosphatidylinositol-4-phosphate 5-kinase, core, subgroup; Winged helix-turn-helix DNA-binding domain; Zinc finger, FYVE-related; Zinc finger, FYVE/PHD-type; Zinc finger, RING/FYVE/PHD-type